MNXR105517: Amino Acid-Polyamine-Organocation (APC)

Reaction: L-alanine (MNXM1105732) [side 1] + L-methionine (MNXM738804) [side 2] = L-alanine (MNXM1105732) [side 2] + L-methionine (MNXM738804) [side 1]
Mass and charge balanced. Transport between compartments.
Compounds:
- L-alanine (MNXM1105732; chebi:57972), C3H7NO2, charge 0, SMILES C[C@H]([NH3+])C(=O)[O-]
- L-methionine (MNXM738804; chebi:57844), C5H11NO2S, charge 0, SMILES CSCC[C@H]([NH3+])C(=O)[O-]
EC numbers: 2.A.3.8.1

The same reaction in each source database:
- BiGG r1560 (Amino Acid-Polyamine-Organocation (APC)): L-Alanine [cytosol] + L-Methionine [extracellular] = L-Methionine [cytosol] + L-Alanine [extracellular]
- Rhea 74043: L-methionine(out) + L-alanine(in) = L-methionine(in) + L-alanine(out)
- VMH r1560: L-alanine [extracellular] + L-methionine [cytosol] => L-alanine [cytosol] + L-methionine [extracellular]
